Organism: Dechloromonas aromatica (strain RCB)

Sub-pathway: ADP-L-glycero-beta-D-manno-heptose from D-glycero-beta-D-manno-heptose 7-phosphate
Step 4 of 4: ADP-L-glycero-D-manno-heptose-6-epimerase, gene hldD (Daro_1286), UniProt Q47GJ3, EC 5.1.3.20
  ADP-D-glycero-beta-D-manno-heptose = ADP-L-glycero-beta-D-manno-heptose [RHEA:17577]
  Cofactors: NADP(+)
  Evidence for the pathway: by sequence model

Pathway: ADP-L-glycero-beta-D-manno-heptose biosynthesis (nucleotide-sugar biosynthesis) in Dechloromonas aromatica (strain RCB).
